Relations of Homo sapiens PIK3R6 in Comparative Toxicogenomics Database, through Pathway Commons

PIK3R6 is affected by Aflatoxin B2 alpha [PMID 30157460]; aflatoxin B1 [PMID 20106945, 27153756]; benzo[a]pyrene [PMID 20106945, 27901495, 30157460]; bisphenol A [PMID 31601247]; cyclosporin A [PMID 20106945]; dioxygen [PMID 26516004]; formaldehyde [PMID 23649840, 27905399].